Reaction class: C1a-C2a:*-*:C2c-C2y; C1b-C1x:O2b+*-*+C1z:C2b-C1y; C2b-C1y:*-C1y:C1b+C2c-C1x+C1z; C2b-C1y:*-C1y:C1b+C2c-C1x+C2y; C2c-C1z:*-C1x:C1a+C1a+C2b-C1a+C1a+C1y
KEGG reaction class RC02179 (atom-type changes at the reaction centre, the different atoms and the matched atoms)

## Substrate-product pairs
- trans,trans-Farnesyl diphosphate / beta-Caryophyllene
- trans,trans-Farnesyl diphosphate / (+)-beta-Caryophyllene
- trans,trans-Farnesyl diphosphate / (E)-2-epi-beta-Caryophyllene

## Reactions
- trans,trans-Farnesyl diphosphate <=> beta-Caryophyllene + Diphosphate (R08541)
- trans,trans-Farnesyl diphosphate <=> (+)-beta-Caryophyllene + Diphosphate (R09889)
- trans,trans-Farnesyl diphosphate <=> (E)-2-epi-beta-Caryophyllene + Diphosphate (R10273)

## Pathways
- Sesquiterpenoid and triterpenoid biosynthesis (rn00909)
- Metabolic pathways (rn01100)
- Biosynthesis of secondary metabolites (rn01110)

## Orthologs
- alpha-humulene/beta-caryophyllene synthase [EC:4.2.3.104 4.2.3.57] (K14184)
- beta-caryophyllene synthase [EC:4.2.3.57] (K15808)
- (+)-beta-caryophyllene/(+)-caryolan-1-ol synthase [EC:4.2.3.89 4.2.1.138] (K18111)
- (E)-2-epi-beta-caryophyllene synthase [EC:4.2.3.137] (K18112)
